An enzyme

## Reaction
  succinyl-CoA + acetyl-CoA = CoA + 3-oxoadipyl-CoA

## Reactions in KEGG
  Succinyl-CoA + Acetyl-CoA <=> CoA + 3-Oxoadipyl-CoA (R00829)

## Substrates
  succinyl-CoA; acetyl-CoA

## Products
  CoA; 3-oxoadipyl-CoA

## Pathways
  Phenylalanine metabolism (map00360)
  Benzoate degradation (map00362)
  Metabolic pathways (map01100)
  Microbial metabolism in diverse environments (map01120)

The enzyme described above: 3-oxoadipyl-CoA thiolase
EC 2.3.1.174
Class: Transferases > Acyltransferases > Transferring groups other than aminoacyl groups
Systematic name: succinyl-CoA:acetyl-CoA C-succinyltransferase

## Comment
  The enzyme from the bacterium Escherichia coli also has the activity of EC 2.3.1.223 (3-oxo-5,6-dehydrosuberyl-CoA thiolase).

## Orthologs
  3-oxoadipyl-CoA thiolase (pcaF, K07823)
  3-oxo-5,6-didehydrosuberyl-CoA/3-oxoadipyl-CoA thiolase (paaJ, K02615): E. coli paaJ

## History
  EC 2.3.1.174 created 2005, modified 2013

## References
  Kaschabek SR et al. Degradation of aromatics and chloroaromatics by Pseudomonas sp. strain B13: purification and characterization of 3-oxoadipate:succinyl-coenzyme A (CoA) transferase and 3-oxoadipyl-CoA thiolase. J Bacteriol 184:207-15 (2002) PMID:11741862
  Gobel M et al. Degradation of aromatics and chloroaromatics by Pseudomonas sp. strain B13: cloning, characterization, and analysis of sequences encoding 3-oxoadipate:succinyl-coenzyme A (CoA) transferase and 3-oxoadipyl-CoA thiolase. J Bacteriol 184:216-23 (2002) PMID:11741863
  Teufel R et al. Bacterial phenylalanine and phenylacetate catabolic pathway revealed. Proc Natl Acad Sci U S A 107:14390-5 (2010) PMID:20660314
